Pathway: urea degradation
Organism: Brucella melitensis biotype 1 (strain ATCC 23456 / CCUG 17765 / NCTC 10094 / 16M)

Class: Nitrogen metabolism

Sub-pathway: CO(2) and NH(3) from urea (urease route)
Step 1 of 1: Urease subunit gamma 1, gene ureA1 (BMEI1654), UniProt Q8YF71, EC 3.5.1.5
  urea + 2 H2O + H(+) = hydrogencarbonate + 2 NH4(+) [RHEA:20557]
  Location: Cytoplasm
  Evidence for the pathway: by sequence model
Step 1 of 1: Urease subunit gamma 2, gene ureA2 (BMEI0649), UniProt Q8YHZ6, EC 3.5.1.5
  urea + 2 H2O + H(+) = hydrogencarbonate + 2 NH4(+) [RHEA:20557]
  Location: Cytoplasm
  Evidence for the pathway: by sequence model
Step 1 of 1: Urease subunit beta 1, gene ureB1 (BMEI1653), UniProt Q7CNT2, EC 3.5.1.5
  urea + 2 H2O + H(+) = hydrogencarbonate + 2 NH4(+) [RHEA:20557]
  Location: Cytoplasm
  Evidence for the pathway: by sequence model
Step 1 of 1: Urease subunit beta 2, gene ureB2 (BMEI0648), UniProt Q8YHZ7, EC 3.5.1.5
  urea + 2 H2O + H(+) = hydrogencarbonate + 2 NH4(+) [RHEA:20557]
  Location: Cytoplasm
  Evidence for the pathway: by sequence model
Step 1 of 1: Urease subunit alpha 1, gene ureC1 (BMEI1652), UniProt Q8YF72, EC 3.5.1.5
  urea + 2 H2O + H(+) = hydrogencarbonate + 2 NH4(+) [RHEA:20557]
  Cofactors: Ni cation
  Location: Cytoplasm
  Evidence for the pathway: by sequence model
Step 1 of 1: Urease subunit alpha 2, gene ureC2 (BMEI0647), UniProt Q8YHZ8, EC 3.5.1.5
  urea + 2 H2O + H(+) = hydrogencarbonate + 2 NH4(+) [RHEA:20557]
  Cofactors: Ni cation
  Location: Cytoplasm
  Evidence for the pathway: by sequence model
